Reaction: Kdo-lipid A (MNXM18817) + 3-deoxy-D-manno-octulosonate (MNXM734869) = alpha-Kdo-(2->4)-alpha-Kdo-(2->6)-lipid A (E. coli) (MNXM730505) + H2O (WATER)
Mass and charge balanced.

The same reaction in each source database:
- ModelSEED: H2O + kdo2-lipid a = KDO + KDO-lipid A

Names: 3-deoxy-D-manno-octulosonic acid hydrolase; 3-deoxy-D-manno-octulosonate hydrolase; KDO hydrolase; RXN-11916.c; 3-deoxyoctulosonase
EC numbers: 3.2.1.144 (3-deoxyoctulosonase)
Source identifiers: ModelSEED rxn22230
MetaNetX MNXR176203
